Conjugation, GSH leads to Depletion, GSH
Key event relationship 2877, AOP-Wiki
Upstream event: Conjugation, GSH
Downstream event: Depletion, GSH

Taxa (evidence): fish (high), mammals (high)
Life stages: All life stages (high)
Sex: Unspecific (high)

Part of:
- Glutathione conjugation leading to reproductive dysfunction via oxidative stress (AOP 492)

Biological plausibility:
GSH is an antioxidant generated in various kinds of cells, however, in vertebrates, this takes place mainly in liver cells, from where it is exported to other cell types (Lu 2013). Around 85% of free GSH is found in the cytoplasm, from where it is distributed to organelles such as mitochondria, which stores approximately 10% of the total GSH content, endoplasmic reticulum and extracellular space (Lu 2013; Aquilano, Baldelli, and Ciriolo 2014). Depletion of free GSH content happens because of the sulfhydryl group of the cysteine residue of this tripeptide reacts with xenobiotics during detoxification process, producing conjugates, which are secreted directly into the bile or converted to mercapturic acids and excreted into the urine, as well as due to the reaction with other reactive species as ROS. Nevertheless, unlike what happens to glycine and glutamate residues with oxidized glutathione (GSSG), which are recycled respectively from detoxification of xenobiotics and ROS-mediated oxidation, the cysteine molecule from GSH is excreted from the organism as a byproduct conjugated to the toxic molecule, causing, thereby, reduction of cellular levels of this limiting amino acid for the tripeptide production. In this way, restoration of regular intracellular GSH levels, via de novo synthesis and still from the reaction of reduction of oxidized glutathione (GSSG) ends up being hampered (X. Li 2009; Lushchak 2012; Gupta 2016; Aquilano, Baldelli, and Ciriolo 2014) and GSH levels are, consequently, depleted.

Empirical evidence:
In vertebrate animals, chemicals such as ATZ (Egaas et al. 1993; Wiegand et al. 2001; Elia, Waller, and Norton 2002; Abel et al. 2004; McMullin et al. 2007; LeBlanc and Sleno 2011), DEM (Combes and Backof 1982; Kubal et al. 1995) and Hg (Stricks and Kolthoff 1953; Valko, Morris, and Cronin 2005) are metabolized by GST through reduced GSH-binding in phase II of biotransformation, generating GSH conjugates.
In vitro and in vivo data reveal that ATZ leads to GSH depletion through that pathway in various fish species. For instance, 25 μg/mL of this chemical uses up GSH neutrophil in common carp after 2 – 3 h of exposure (Wang et al. 2019). In young Prochilodus lineatus, after 24h of exposure at the concentrations of 2 and 10 μg/L, this herbicide did not display any effect on hepatic GSH levels, but, after 48 h, ATZ induced a significant decrease in the content of this biomarker (Santos and Martinez 2012). And in studies of acute toxicity, this chemical caused depletion of GSH level in both young catfish (Rhamdia quelen) (Mela et al. 2013) and in embryos of zebrafish (Danio rerio) (Adeyemi, da Cunha Martins-Junior, and Barbosa 2015) after 96 h of exposure, at the concentrations of 100 μg/L and 0.1 mM, respectively. Confirming these data, at longer exposures in adult female zebrafish, ATZ also underwent a decrease in ovary and liver GSH levels at concentrations above 1 and 10 μg/L, respectively, after 14 days of exposure (Jin et al. 2010). Similarly, common carp submitted to 1/5 of LC50 (96-h) of ATZ for 40 days, showed GSH levels significantly (p < 0.05) reduced in liver cells (Toughan et al. 2018).
As in fishes, this drop in GSH levels is also observed in different organs and tissues of mammals. Albino male rats orally treated with ATZ (200 mg/Kg of body weight/day), for a period of 30 days, exhibited a decrease in brain, hippocampus and submandibular salivary gland GSH contents (Ahmed et al. 2022). Moreover, Sprague-Dawley male rats ATZ-exposed via gavage, for 30 days, showed reduction of total antioxidant capacity in a dose-dependent manner, as well as a significant decrease of free GSH level in testicles of these animals (Song et al. 2014).
GSH-depleting agent DEM, likewise, is able to induce a drop in testicular GSH in BALB/c mice. 52 μM of this chemical intraperitoneally injected, during two weeks, leads to a significant reduction of free GSH levels in testicles of these animals (Kalia and Bansal 2008). (Kaur, Kalia, and Bansal 2006) had previously found evidences of relevant diminishment (p < 0.001) of GSH content and elevation of GSSG levels in testicles of this same animal strain daily submitted to DEM intraperitoneal injection, at 8.7 μM, for two weeks.
Regarding Hg, several taxons also have their GSH levels affected in organs and varied tissues. Adult female zebrafish exposed to 15 and 30 μg/L for a period of 30 days, exhibited a reduction of GSH content in ovaries in a dose-dependent manner (Zhang et al. 2016). In male albino Wistar rats, a single dose (5 mg/Kg bw) of a mercury (II) chloride (HgCl2) solution subcutaneously administered, three times a week, for 60 days, was also able to negatively change GSH testicular content (El-Desoky et al. 2013). Nevertheless, the authors also noticed that animals treated with Spirulina platensis (300 mg/Kg bw), by gavage for 10 consecutive days, before mercury (II) chloride administration and continued up to 60 days along with HgCl2, did not suffer changes in GSH levels, emphasizing downstream KE essentiality, once this can be prevented. This GSH reduction is also seen in bird for Hg. Hy-Line Brown laying hens fed with four experimental diets containing gradual levels of mercury at 0.280, 3.325, 9.415 e 27.240 mg/Kg, respectively, for a period of 10 weeks, displayed GSH content considerably decreased in all Hg-treated groups (Ma et al. 2018).
Hence, it is noted that GSH depletion caused by chemicals happens in all stages of live in teleosts, as well as adult mammals and birds, showing that this KER is conserved among these taxa, which is expected, since this antioxidant participates in basic cellular processes in vertebrate organisms. However, the time necessary for this response varies depending on the different stages and among species, as well as it is dependent on the dose/concentration applied. Still, this is not surprising, because toxicokinetics for chemicals obviously differs among taxa and depends on some variables, such as uptake and solubility.

Known modulating factors:
Modulating Factor (MF) | MF Specification | Effect(s) on the KER | Reference(s)
antioxidant | biflavonone-kolaviron | prevent GSH depletion | Abarikwu, Farombi, and Pant 2011
antioxidant | vitamin E | prevent GSH depletion | Singh, Sandhir, and Kiran 2010

Quantitative understanding:
GSH depletion depends on the constant conjugation rate of GSH to a xenobiotic, from the initial GSH concentration and its synthesis and degradation rates. Several chemicals that undergo GSH conjugation at high concentrations cause depletion of GSH supplies in the liver and others tissues (D’Souza, Francis, and Andersen 1988; D’Souza and Andersen 1988; Csanády et al. 1996; Mulder and Ouwerkerk-Mahadevan 1997; Fennell and Brown 2001).
In this context, the global kinetic equation for GSH consumption through conjugation to xenobiotics, catalyzed by microsomal glutathione transferase 1 (mGST1), purified from rat liver can be defined by (Spahiu et al. 2017) (figure below.). In this equation, C is the electrophilic substrate, while E represents the enzyme and P serves as a GSH-conjugate. In relation to constants, k2 is the rate for thiolate anion, k-2 is the rate for the reverse process of thiolate anion, k3 is the rate for the chemical step that is essentially irreversible, KC is the dissociation constant for electrophilic substrate and KG is the dissociation constant for GSH (Spahiu et al. 2017).
Moreover, thiolate anion formation (kobs) can be easily calculated through equations described by (Morgenstern et al. 2001). Kinetic parameters KM e kcat values for both electrophiles and GSH can also be determined according to the equations established by (Spahiu et al. 2017).Furthermore, nucleophilic reactivity (N) and electrophilicity (E) parameters of GSH have also been settled to a variety of Michael acceptors (Mayer and Ofial 2019).

Response-response relationship:
Velocity of conjugation, however, depends on the kind of GST involved and on the chemical, as well as the organism in which it takes place. For instance, the ATZ-GSH conjugate formed in GSTs from zebrafish embryos works in a time-dependent manner, although conjugation in the microsomal GST increased linearly by a factor of 23 up to 12 h of incubation time, whereas in the soluble GST the conversion rate increased more slowly and was higher by a factor of 5.8 after 24 h of incubation time than that at start (Wiegand et al. 2001). In rats, the estimated GSH conjugation rate constant with ATZ was 0.53 L/mmol/h, a value comparable to that for other chemicals that are largely conjugated by GSTs, even so less than known depleters such as ethylene dichloride (1.2 L/mmol/h) and allyl chloride (9.0 L/mmol/h). Although ATZ is mostly metabolized by GSH, the model estimated that 50% depletion of GSH is predicted to occur, but only after three daily doses of 500 mg ATZ/Kg (McMullin et al. 2003).

Time scale:
In humans, intrahepatic glutathione concentration is predicted to be the lowest one, due to conjugation to the reactive intermediate NAPQI, at 6 h after 2 g of intravenous (IV) infusion administration of paracetamol and then to recover slowly. In addition, it responds in a time-dependent way. However, concentrations of glutathione were predicted to be markedly and progressively depleted when patients had an initial 2 g dose and then 1 g dose every 6 h (Geenen et al. 2013).
(Hughes, Miller, and Swamidass 2015), for example, constructed a model to predict the GSH reactivity to 1213 molecules and determined the percent depletion of GSH after 15 min incubation with each molecule. In this context, such a model can be easily used for investigation and initial selection of molecules that might impair fertility.

Taxonomic applicability:
Considering the empirical domain of the evidence, the GSH conjugation leading to GSH depletion is known to occur in all vertebrates animals, but, based on scientific reasoning, it can also occur in eukaryotic organisms in general. It can be measured at any stage of life and in both male and female species.

References:
Lu, Shelly C. 2013. “Glutathione Synthesis.” Biochimica et Biophysica Acta 1830 (5): 3143–53.
Aquilano, Katia, Sara Baldelli, and Maria R. Ciriolo. 2014. “Glutathione: New Roles in Redox Signaling for an Old Antioxidant.” Frontiers in Pharmacology 5 (August): 196.
Li, Xianchun. 2009. “Glutathione and Glutathione-S-Transferase in Detoxification Mechanisms.” In General, Applied and Systems Toxicology. Chichester, UK: John Wiley & Sons, Ltd. https://doi.org/10.1002/9780470744307.gat166.
Lushchak, Volodymyr I. 2012. “Glutathione Homeostasis and Functions: Potential Targets for Medical Interventions.” Journal of Amino Acids 2012 (February): 736837.
Gupta, P. K. 2016. “Chapter 8 - Biotransformation.” In Fundamentals of Toxicology, edited by P. K. Gupta, 73–85. Academic Press.
Egaas, E., J. U. Skaare, N. O. Svendsen, M. Sandvik, J. G. Falls, W. C. Dauterman, T. K. Collier, and J. Netland. 1993. “A Comparative Study of Effects of Atrazine on Xenobiotic Metabolizing Enzymes in Fish and Insect, and of the Invitro Phase II Atrazine Metabolism in Some Fish, Insects, Mammals and One Plant Species.” Comparative Biochemistry and Physiology. Part C, Pharmacology, Toxicology & Endocrinology 106 (1): 141–49.
Wiegand, C., E. Krause, C. Steinberg, and S. Pflugmacher. 2001. “Toxicokinetics of Atrazine in Embryos of the Zebrafish (Danio Rerio).” Ecotoxicology and Environmental Safety 49 (3): 199–205.
Elia, A. C., W. T. Waller, and S. J. Norton. 2002. “Biochemical Responses of Bluegill Sunfish (Lepomis Macrochirus, Rafinesque) to Atrazine Induced Oxidative Stress.” Bulletin of Environmental Contamination and Toxicology 68 (6): 809–16.
Abel, Erika L., Shaun M. Opp, Christophe L. M. J. Verlinde, Theo K. Bammler, and David L. Eaton. 2004. “Characterization of Atrazine Biotransformation by Human and Murine Glutathione S-Transferases.” Toxicological Sciences: An Official Journal of the Society of Toxicology 80 (2): 230–38.
McMullin, Tami S., William H. Hanneman, Brian K. Cranmer, John D. Tessari, and Melvin E. Andersen. 2007. “Oral Absorption and Oxidative Metabolism of Atrazine in Rats Evaluated by Physiological Modeling Approaches.” Toxicology 240 (1-2): 1–14.
LeBlanc, André, and Lekha Sleno. 2011. “Atrazine Metabolite Screening in Human Microsomes: Detection of Novel Reactive Metabolites and Glutathione Adducts by LC-MS.” Chemical Research in Toxicology 24 (3): 329–39.
Combes, B., and B. Backof. 1982. “Effect of Diethyl Maleate on the Biliary Excretion Rate of Infused Sulfobromophthalein-Glutathione.” Biochemical Pharmacology 31 (16): 2669–74.
Kubal, G., D. J. Meyer, R. E. Norman, and P. J. Sadler. 1995. “Investigations of Glutathione Conjugation in Vitro by 1H NMR Spectroscopy. Uncatalyzed and Glutathione Transferase-Catalyzed Reactions.” Chemical Research in Toxicology 8 (5): 780–91.
Stricks, W., and I. M. Kolthoff. 1953. “Reactions between Mercuric Mercury and Cysteine and Glutathione. Apparent Dissociation Constants, Heats and Entropies of Formation of Various Forms of Mercuric Mercapto-Cysteine and -Glutathione.” Journal of the American Chemical Society 75 (22): 5673–81.
Valko, M., H. Morris, and M. T. D. Cronin. 2005. “Metals, Toxicity and Oxidative Stress.” Current Medicinal Chemistry 12 (10): 1161–1208.
Wang, Shengchen, Qiaojian Zhang, Shufang Zheng, Menghao Chen, Fuqing Zhao, and Shiwen Xu. 2019. “Atrazine Exposure Triggers Common Carp Neutrophil Apoptosis via the CYP450s/ROS Pathway.” Fish & Shellfish Immunology 84 (January): 551–57.
Santos, Thais G., and Cláudia B. R. Martinez. 2012. “Atrazine Promotes Biochemical Changes and DNA Damage in a Neotropical Fish Species.” Chemosphere 89 (9): 1118–25.
Mela, M., I. C. Guiloski, H. B. Doria, M. A. F. Randi, C. A. de Oliveira Ribeiro, L. Pereira, A. C. Maraschi, V. Prodocimo, C. A. Freire, and H. C. Silva de Assis. 2013. “Effects of the Herbicide Atrazine in Neotropical Catfish (Rhamdia Quelen).” Ecotoxicology and Environmental Safety 93 (July): 13–21.
Adeyemi, Joseph A., Airton da Cunha Martins-Junior, and Fernando Barbosa Jr. 2015. “Teratogenicity, Genotoxicity and Oxidative Stress in Zebrafish Embryos (Danio Rerio) Co-Exposed to Arsenic and Atrazine.” Comparative Biochemistry and Physiology. Toxicology & Pharmacology: CBP 172-173 (April): 7–12.
Jin, Yuanxiang, Xiangxiang Zhang, Linjun Shu, Lifang Chen, Liwei Sun, Haifeng Qian, Weiping Liu, and Zhengwei Fu. 2010a. “Oxidative Stress Response and Gene Expression with Atrazine Exposure in Adult Female Zebrafish (Danio Rerio).” Chemosphere 78 (7): 846–52.
Toughan, Hosam, Samah R. Khalil, Ashraf Ahmed El-Ghoneimy, Ashraf Awad, and A. Sh Seddek. 2018. “Effect of Dietary Supplementation with Spirulina Platensis on Atrazine-Induced Oxidative Stress- Mediated Hepatic Damage and Inflammation in the Common Carp (Cyprinus Carpio L.).” Ecotoxicology and Environmental Safety 149 (March): 135–42.
Ahmed, Yasmine H., Huda O. AbuBakr, Ismail M. Ahmad, and Zainab Sabry Othman Ahmed. 2022. “Histopathological, Immunohistochemical, And Molecular Alterations In Brain Tissue And Submandibular Salivary Gland Of Atrazine-Induced Toxicity In Male Rats.” Environmental Science and Pollution Research International 29 (20): 30697–711.
Song, Yang, Zhen Chao Jia, Jin Yao Chen, Jun Xiang Hu, and Li Shi Zhang. 2014. “Toxic Effects of Atrazine on Reproductive System of Male Rats.” Biomedical and Environmental Sciences: BES 27 (4): 281–88.
Kalia, Sumiti, and M. P. Bansal. 2008. “Diethyl Maleate-Induced Oxidative Stress Leads to Testicular Germ Cell Apoptosis Involving Bax and Bcl-2.” Journal of Biochemical and Molecular Toxicology 22 (6): 371–81.
Kaur, Parminder, Sumiti Kalia, and Mohinder P. Bansal. 2006. “Effect of Diethyl Maleate Induced Oxidative Stress on Male Reproductive Activity in Mice: Redox Active Enzymes and Transcription Factors Expression.” Molecular and Cellular Biochemistry 291 (1-2): 55–61.
Zhang, Qun-Fang, Ying-Wen Li, Zhi-Hao Liu, and Qi-Liang Chen. 2016. “Reproductive Toxicity of Inorganic Mercury Exposure in Adult Zebrafish: Histological Damage, Oxidative Stress, and Alterations of Sex Hormone and Gene Expression in the Hypothalamic-Pituitary-Gonadal Axis.” Aquatic Toxicology 177 (August): 417–24.
El-Desoky, Gaber E., Samir A. Bashandy, Ibrahim M. Alhazza, Zeid A. Al-Othman, Mourad A. M. Aboul-Soud, and Kareem Yusuf. 2013. “Improvement of Mercuric Chloride-Induced Testis Injuries and Sperm Quality Deteriorations by Spirulina Platensis in Rats.” PloS One 8 (3): e59177.
Ma, Yan, Mingkun Zhu, Liping Miao, Xiaoyun Zhang, Xinyang Dong, and Xiaoting Zou. 2018. “Mercuric Chloride Induced Ovarian Oxidative Stress by Suppressing Nrf2-Keap1 Signal Pathway and Its Downstream Genes in Laying Hens.” Biological Trace Element Research 185 (1): 185–96.
D’Souza, R. W., and M. E. Andersen. 1988. “Physiologically Based Pharmacokinetic Model for Vinylidene Chloride.” Toxicology and Applied Pharmacology 95 (2): 230–40.
D’Souza, R. W., W. R. Francis, and M. E. Andersen. 1988. “Physiological Model for Tissue Glutathione Depletion and Increased Resynthesis after Ethylene Dichloride Exposure.” The Journal of Pharmacology and Experimental Therapeutics 245 (2): 563–68.
Mulder, G. J., and S. Ouwerkerk-Mahadevan. 1997. “Modulation of Glutathione Conjugation in Vivo: How to Decrease Glutathione Conjugation in Vivo or in Intact Cellular Systems in Vitro.” Chemico-Biological Interactions 105 (1): 17–34.
Fennell, T. R., and C. D. Brown. 2001. “A Physiologically Based Pharmacokinetic Model for Ethylene Oxide in Mouse, Rat, and Human.” Toxicology and Applied Pharmacology 173 (3): 161–75.
Spahiu, Linda, Johan Ålander, Astrid Ottosson-Wadlund, Richard Svensson, Carina Lehmer, Richard N. Armstrong, and Ralf Morgenstern. 2017a. “Global Kinetic Mechanism of Microsomal Glutathione Transferase 1 and Insights into Dynamic Enzyme Activation.” Biochemistry 56 (24): 3089–98.
Csanády, G. A., P. E. Kreuzer, C. Baur, and J. G. Filser. 1996. “A Physiological Toxicokinetic Model for 1,3-Butadiene in Rodents and Man: Blood Concentrations of 1,3-Butadiene, Its Metabolically Formed Epoxides, and of Haemoglobin Adducts--Relevance of Glutathione Depletion.” Toxicology 113 (1-3): 300–305.
Morgenstern, R., R. Svensson, B. A. Bernat, and R. N. Armstrong. 2001. “Kinetic Analysis of the Slow Ionization of Glutathione by Microsomal Glutathione Transferase MGST1.” Biochemistry 40 (11): 3378–84.
Mayer, Robert J., and Armin R. Ofial. 2019. “Nucleophilicity of Glutathione: A Link to Michael Acceptor Reactivities.” Angewandte Chemie 58 (49): 17704–8.
McMullin, Tami, Jill Brzezicki, Brian Cranmer, John Tessari, and Melvin Andersen. 2003. “Pharmacokinetic Modeling of Disposition and Time-Course Studies With [ 14 C]Atrazine.” Journal of Toxicology and Environmental Health. Part A 66 (10): 941–64.
Geenen, Suzanne, James W. T. Yates, J. Gerry Kenna, Frederic Y. Bois, Ian D. Wilson, and Hans V. Westerhoff. 2013. “Multiscale Modelling Approach Combining a Kinetic Model of Glutathione Metabolism with PBPK Models of Paracetamol and the Potential Glutathione-Depletion Biomarkers Ophthalmic Acid and 5-Oxoproline in Humans and Rats.” Integrative Biology: Quantitative Biosciences from Nano to Macro 5 (6): 877–88.
Hughes, Tyler B., Grover P. Miller, and S. Joshua Swamidass. 2015. “Site of Reactivity Models Predict Molecular Reactivity of Diverse Chemicals with Glutathione.” Chemical Research in Toxicology 28 (4): 797–809.
Abarikwu, S. O., E. O. Farombi, and A. B. Pant. 2011. “Biflavanone-Kolaviron Protects Human Dopaminergic SH-SY5Y Cells against Atrazine Induced Toxic Insult.” Toxicology in Vitro: An International Journal Published in Association with BIBRA 25 (4): 848–58.
Singh, Mohan, Rajat Sandhir, and Ravi Kiran. 2010. “Oxidative Stress Induced by Atrazine in Rat Erythrocytes: Mitigating Effect of Vitamin E.” Toxicology Mechanisms and Methods 20 (3): 119–26.